UHMK1 (Homo sapiens): relations recorded in HumanCyc
The pairs below are inferred automatically from reactions and complexes. Any citations are for those, not for the pair itself.

UHMK1 catalyses a step that follows the step catalysed by OGA [PMID 11788610].